1-((5-(1-aminoethyl)-2-(8-methoxy-2-(triflurormethyl)-5-quinolinyl)-4-oxazolyl) carbonyl)-4-((cyclopropylcarbonyl)amino)proline ethyl ester
Homo sapiens, Comparative Toxicogenomics Database, MeSH C554440

1-((5-(1-aminoethyl)-2-(8-methoxy-2-(triflurormethyl)-5-quinolinyl)-4-oxazolyl) carbonyl)-4-((cyclopropylcarbonyl)amino)proline ethyl ester results in decreased activity of protein:
- PDE4B, PDE4D (PMID 20621091)
